EC 4.3.1.9: glucosaminate ammonia-lyase

Other names: 2-amino-2-deoxy-D-gluconate ammonia-lyase; 2-amino-2-deoxy-D-gluconate hydro-lyase (deaminating); acetylenemonocarboxylic acid hydrase; aminodeoxygluconate ammonia-lyase; aminodeoxygluconate dehydratase; D-glucosaminate dehydratase; D-glucosaminic acid dehydrase; glucosaminic dehydrase
Class: Lyases (EC 4.-.-.-) > Carbon-nitrogen lyases (EC 4.3.-.-) > Ammonia-lyases (EC 4.3.1.-)
Reaction catalysed:
- 2-amino-2-deoxy-D-gluconate = 2-dehydro-3-deoxy-D-gluconate + NH4(+)
Rhea reactions: 2-amino-2-deoxy-D-gluconate = 2-dehydro-3-deoxy-D-gluconate + NH4(+) (RHEA:12488)
Comments:
- The enzyme releases an unstable enamine product that tautomerizes to an imine form, which undergoes spontaneous hydrolytic deamination to form the final product.
- Formerly EC 4.2.1.26 and EC 4.3.1.21.

Swiss-Prot proteins (1 in 1 organisms):
- Pseudomonas fluorescens: Q93HX6
